Reaction: an undecaketide-[rifamycin-PKS] = a holo acp domain within a [polyketide synthase] + Proansamycin X
Mass and charge balanced.
Compounds:
- an undecaketide-[rifamycin-PKS] (MNXM12894; metacycM:Rifamycin-Undecaketide-Acps), C49H72N4O18PS*2, charge -1, SMILES [*]N[C@@H](COP(=O)([O-])OCC(C)(C)[C@@H](O)C(=O)NCCC(=O)NCCSC(=O)/C(C)=C/C=C/[C@H](C)[C@H](O)[C@@H](C)[C@@H](O)[C@@H](C)[C@H](O)[C@H](C)[C@@H](O)C(C)/C=C(\C)C(=O)C1=C(O)C(C)C(O)C2=C1C(=O)C=C(N)C2=O)C([*])=O
- a holo acp domain within a [polyketide synthase] (MNXM3339; metacycM:Polyketide-ACP-Proteins), C14H25N3O8PS*2, charge -1, SMILES [*]N[C@@H](COP(=O)([O-])OCC(C)(C)[C@@H](O)C(=O)NCCC(=O)NCCS)C([*])=O
- Proansamycin X (MNXM740235; keggC:C12176), C35H47NO10, charge 0, SMILES C/C1=C/C=C/[C@H](C)[C@H](O)[C@@H](C)[C@@H](O)[C@@H](C)[C@H](O)[C@H](C)[C@@H](O)[C@@H](C)/C=C(\C)C(=O)C2=C(O)C(C)C(O)C3=C2C(=O)C=C(NC1=O)C3=O

The same reaction in each source database:
- MetaCyc: an undecaketide-[rifamycin-PKS] => proansamycin X + a holo acp domain within a [polyketide synthase]
- ModelSEED: Rifamycin-Undecaketide-Acps = Proansamycin X + Polyketide-ACP-Proteins

Names: RXN-9604.c
EC numbers: 2.3.1.M72
Source identifiers: MetaCyc RXN-9604, ModelSEED rxn25698
MetaNetX MNXR122893
